# L-Dopachrome + 3,4-Dihydroxy-L-phenylalanine <=> 2-Carboxy-2,3-dihydro-5,6-dihydroxyindole + Dopaquinone
KEGG reaction R03672

## Equation
L-Dopachrome + 3,4-Dihydroxy-L-phenylalanine <=> 2-Carboxy-2,3-dihydro-5,6-dihydroxyindole + Dopaquinone

## Compounds
- 3,4-Dihydroxy-L-phenylalanine (C00355, C9H11NO4)
- Dopaquinone (C00822, C9H9NO4)
- L-Dopachrome (C01693, C9H7NO4)
- 2-Carboxy-2,3-dihydro-5,6-dihydroxyindole (C05604, C9H9NO4)

## Substrate-product pairs
- 3,4-Dihydroxy-L-phenylalanine / Dopaquinone (RC00180)
- L-Dopachrome / 2-Carboxy-2,3-dihydro-5,6-dihydroxyindole (RC00180)

## Pathways
- Tyrosine metabolism (map00350)
- Metabolic pathways (map01100)

## Comment
- spontaneous
